# charged multivesicular body protein 6
KEGG ortholog K12195
Symbol: CHMP6, VPS20

Pathways:
Viral life cycle - HIV-1 (map03250)
Endocytosis (map04144)
Necroptosis (map04217)

Functional classification:
KEGG Orthology (KO) > Brite Hierarchies > Protein families: genetic information processing > Membrane trafficking
KEGG Orthology (KO) > Brite Hierarchies > Protein families: signaling and cellular processes > Exosome
Membrane trafficking > Endosome - Lysosome transport > Endosomal sorting complexes required for transport (ESCRT) > ESCRT-III complex
Exosome > Exosomal proteins > Exosomal proteins of haemopoietic cells  (B-cell, T-cell, DC-cell, reticulocyte, and mast cell)
Exosome > Exosomal proteins > Exosomal proteins of other body fluids (saliva and urine)

Genes in model organisms:
Homo sapiens (human): CHMP6
Mus musculus (house mouse): Chmp6
Drosophila melanogaster (fruit fly): Vps20
Caenorhabditis elegans (nematode): vps-20
Saccharomyces cerevisiae (budding yeast): VPS20
Arabidopsis thaliana (thale cress): VPS20.2, VPS20.1
Rattus norvegicus (rat): Chmp6
Danio rerio (zebrafish): chmp6a, chmp6b
Schizosaccharomyces pombe (fission yeast): vps20
Oryza sativa japonica (Japanese rice): 4329866

References:
Yeo SC et al. Vps20p and Vta1p interact with Vps4p and function in multivesicular body sorting and endosomal transport in Saccharomyces cerevisiae. J Cell Sci 116:3957-70 (2003) doi:10.1242/jcs.00751
Peck JW et al. Structure and function of human Vps20 and Snf7 proteins. Biochem J 377:693-700 (2004) doi:10.1042/BJ20031347
